TyrR regulon
Shewanella woodyi ATCC 51908, RegPrecise 3

Biological process: Amino acid utilization
Effector: Tyrosine; Phenylalanine
Regulator family: TyrR
Regulator locus tag: Swoo_1717
Regulog: TyrR - Shewanellaceae
Regulator type: Transcription factor
Regulation mode: activator
Size: 34 genes in 17 operons
Method: comparative genomics reconstruction; positions are relative to the first gene's start codon

Regulated operons:
Operon hmgC-hmgB
  Sites: ATGTAACAAGAGATTGCCAC at -256 (score 4.2); CTGTAATTATTTATTTACAA at -172 (score 4.8)
  hmgC (Swoo_1718): Fumarylacetoacetase (EC 3.7.1.2)
  hmgB (Swoo_1719): Maleylacetoacetate isomerase (EC 5.2.1.2)
Operon emrD
  Site: TCGTAAGTATAGATTTACGC at -160 (score 4.1)
  emrD (Swoo_2329): multidrug resistance protein D
Operon tyrR
  Site: CTGTAAACAAGACTTGCCAC at -161 (score 4.6)
  tyrR (Swoo_1717): Transcriptional regulator of aromatic amino acid biosynthesis
Operon brnQ
  Site: GTGTAATCTAAAGTTTACAC at -67 (score 5.1)
  brnQ (Swoo_0894): Branched-chain amino acid transport system carrier protein
Operon SO1117
  Site: CTGTCATTGAAAGTTGCCAA at -151 (score 3.8)
  SO1117 (Swoo_3602): peptidase M17, leucyl aminopeptidase
Operon liuR-liuA-liuB-liuC-liuD-liuE-liuF-liuG
  Site: CTGGAAAACTTACTTGCCAT at -129 (score 4.5)
  liuR (Swoo_3222): Predicted transcriptional regulator LiuR of leucine degradation pathway, MerR family
  liuA (Swoo_3223): Isovaleryl-CoA dehydrogenase (EC 1.3.99.10)
  liuB (Swoo_3224): Methylcrotonyl-CoA carboxylase carboxyl transferase subunit (EC 6.4.1.4)
  liuC (Swoo_3225): Methylglutaconyl-CoA hydratase (EC 4.2.1.18)
  liuD (Swoo_3226): Methylcrotonyl-CoA carboxylase biotin-containing subunit (EC 6.4.1.4)
  liuE (Swoo_3227): Hydroxymethylglutaryl-CoA lyase (EC 4.1.3.4)
  liuF (Swoo_3228): Succinyl-CoA:3-ketoacid-coenzyme A transferase subunit A (EC 2.8.3.5)
  liuG (Swoo_3229): Succinyl-CoA:3-ketoacid-coenzyme A transferase subunit B (EC 2.8.3.5)
Operon ivdA-ivdB-ivdC-ivdD-ivdE-ivdF-ivdG
  Site: CTGTAAATCTTGAGTGACAT at -173 (score 4.7)
  ivdA (Swoo_3202): 3-ketoacyl-CoA thiolase [isoleucine degradation] (EC 2.3.1.16)
  ivdB (Swoo_3201): Methylmalonate-semialdehyde dehydrogenase (EC 1.2.1.27)
  ivdC (Swoo_3200): Branched-chain acyl-CoA dehydrogenase (EC 1.3.99.12)
  ivdD (Swoo_3199): Enoyl-CoA hydratase [valine degradation] (EC 4.2.1.17) / Enoyl-CoA hydratase [isoleucine degradation] (EC 4.2.1.17)
  ivdE (Swoo_3198): 3-hydroxyisobutyryl-CoA hydrolase (EC 3.1.2.4)
  ivdF (Swoo_3197): 3-hydroxyisobutyrate dehydrogenase (EC 1.1.1.31)
  ivdG (Swoo_3196): 3-hydroxyacyl-CoA dehydrogenase [isoleucine degradation] (EC 1.1.1.35)
Operon pep1
  Site: TTGTAAATATGATTTTACAC at -127 (score 5)
  pep1 (Swoo_2373): Alkaline serine exoprotease A precursor (EC 3.4.21.-)
Operon aroA
  Sites: CTGGCATGTTTTTCTTCCAC at -323 (score 3.8); TTGTGTATCAATATTTGCAA at -89 (score 3.9)
  aroA (Swoo_2309): 5-Enolpyruvylshikimate-3-phosphate synthase (EC 2.5.1.19)
Operon pepD
  Site: TTGGCAACTTTCAATGACAG at -180 (score 3.8)
  pepD (Swoo_3603): Aminoacyl-histidine dipeptidase (Peptidase D) (EC 3.4.13.3)
Operon omp2
  Site: GTGTCAGGAATGTTTTACGT at -107 (score 4.1)
  omp2 (Swoo_3992): putative TonB-dependent outer membrane receptor
Operon pep3
  Site: AAGGAAACCTTTTCTTACAT at -178 (score 3.7)
  pep3 (Swoo_0911): peptidase, M13 family
Operon bkdA1-bkdA2-bkdB
  Site: ATGTAAAGCTAAACATACGG at -171 (score 4)
  bkdA1 (Swoo_2278): Branched-chain alpha-keto acid dehydrogenase, E1 component, alpha subunit (EC 1.2.4.4)
  bkdA2 (Swoo_2279): Branched-chain alpha-keto acid dehydrogenase, E1 component, beta subunit (EC 1.2.4.4)
  bkdB (Swoo_2280): Dihydrolipoamide acyltransferase component of branched-chain alpha-keto acid dehydrogenase complex (EC 2.3.1.168)
Operon phhA-phhB
  Sites: TTGGCAATAATTCAATACGA at -186 (score 3.8); GTGTAACTTTTTGGTTACAA at -121 (score 4.6)
  phhA (Swoo_1715): Phenylalanine-4-hydroxylase (EC 1.14.16.1)
  phhB (Swoo_1716): Pterin-4-alpha-carbinolamine dehydratase (EC 4.2.1.96)
Operon aceB
  Sites: GTGTATCATTAAGTTTACTT at -401 (score 3.9); TTGGTAAATTTGTCTGACAA at -341 (score 3.6)
  aceB (Swoo_1528): Malate synthase (EC 2.3.3.9)
Operon ldh
  Site: GTGGAAAGCAAAATTGCCAC at -157 (score 5.1)
  ldh (Swoo_2710): Leucine dehydrogenase (EC 1.4.1.9)
Operon tyrB
  Sites: TTTAAAAGCAAACTTGCCAA at -178 (score 3.7); GTGGAAGAAAAACATGCCAG at -153 (score 3.8)
  tyrB (Swoo_2308): Tyrosine aminotransferase (EC 2.6.1.42)
